Candidate Mus musculus genes, from OCR of the figure and alias matching: Ipp, H2, Pt, rh, Och, oh, fd, Ad, H1

Caption: (A) Biosynthetic gene clusters of the brassicicenes in P. fijiensis and A. brassicicola; (B) proposed biosynthetic pathway for brassicicenes (dashed arrows are those deduced from expected protein function) [].
Paper: Diterpenes Specially Produced by Fungi: Structures, Biological Activities, and Biosynthesis (2010–2020). Fa-Lei Zhang, et al. J Fungi (Basel). 2022 Mar;8(3):244. PMC8951520, SF5
Pathway figure: Diterpenes Specially Produced by Fungi: Structures, Biological Activities, and Biosynthesis (2010–2020)
